# prosolanapyrone-II:oxygen 3'-oxidoreductase
KEGG reaction R09807

[Equation]
Prosolanapyrone II + Oxygen <=> Prosolanapyrone III + Hydrogen peroxide

[Compounds]
- Oxygen (C00007, O2)
- Hydrogen peroxide (C00027, H2O2)
- Prosolanapyrone II (C19933, C18H24O4)
- Prosolanapyrone III (C19934, C18H22O4)

[Substrate-product pairs]
- Prosolanapyrone II / Prosolanapyrone III (RC00116)
- Oxygen / Hydrogen peroxide (RC02755)

[Enzymes]
- prosolanapyrone-II oxidase (EC 1.1.3.42)

[Cross-references]
- RHEA: 31682
